Non-canonical antagonism of phosphoinositide 3-kinase (PI3K) by Itpkb delays thymocyte Beta-selection and renders it Notch dependent
Regulation of Hematopoietic Cell Development and Function Through Phosphoinositides. Mila Elich, et al. Front Immunol. 2018;9:931. PMC5945867, Figure 7

Non-canonical antagonism of phosphoinositide 3-kinase (PI3K) by Itpkb delays thymocyte β-selection and renders it Notch dependent. (A) T cells develop in the thymus from HSC and CLP-derived early thymocyte progenitors (ETPs) through several successive CD4−CD8− “double-negative” stages (DN2-DN4) and a CD8+ immature single-positive (ISP) stage into CD4+CD8+ double-positive (DP) thymocytes (, ). DP cells then undergo positive and negative selection to mature into CD4+ or CD8+ T cells. At the DN3a stage, expression of a pre-T cell receptor (TCR) composed of an invariant pre-TCRα (pTα) chain and a fully rearranged TCRβ chain triggers metabolic activation, proliferation, survival, β chain allelic exclusion, the initiation of TCRα chain somatic gene rearrangements, acquisition of the α/β T cell fate, and developmental progression to the DP stage. DP thymocytes express a mature TCR composed of fully rearranged α and β chains. The DN3-to-DP transition requires pre-TCR and costimulatory Notch signals. This process is termed β-selection, because it allows only DN3 cells expressing a functional TCRβ chain to survive and mature. (B) Based on studies in Itpkb−/− mice, we recently proposed a model in which pre-TCR and Notch signaling both activate PI3K to produce PIP3 in DN3 cells. PIP3 then recruits and activates Akt to increase glucose metabolism via the Akt/mammalian or mechanistic target of rapamycin (mTOR) pathway. This is required for β-selection. However, pre-TCR signaling also activates Itpkb to produce IP4, which competes with PIP3 for Akt pleckstrin homology domain binding and limits Akt recruitment and signaling in pre-TCR expressing DN3 cells. By limiting downstream glucose metabolism, this “IP4 brake” delays the kinetics of β-selection and renders this process dependent on Notch costimulation (). (C) Without Itpkb, IP4 no more dampens Akt activation. In the presence of Notch signals, Akt is now hyperactivated and causes an accelerated DN3-to-DP cell differentiation (indicated by bold arrows). (D) In absence of Itpkb, pre-TCR signaling alone sufficiently activates Akt/mTOR to trigger DP cell development without Notch engagement ().
